L-arginine biosynthesis in Clavispora lusitaniae (strain ATCC 42720) (Yeast) (Candida lusitaniae)

Class: Amino-acid biosynthesis

Sub-pathway: L-ornithine and N-acetyl-L-glutamate from L-glutamate and N(2)-acetyl-L-ornithine (cyclic)
Step 1 of 1: Arginine biosynthesis bifunctional protein ArgJ, mitochondrial, gene CLUG_03318, UniProt C4Y584, EC 2.3.1.35, 2.3.1.1
  N(2)-acetyl-L-ornithine + L-glutamate = N-acetyl-L-glutamate + L-ornithine [RHEA:15349]
  L-glutamate + acetyl-CoA = N-acetyl-L-glutamate + CoA + H(+) [RHEA:24292]
  Location: Mitochondrion matrix
  Function: Catalyzes two activities which are involved in the cyclic version of arginine biosynthesis: the synthesis of acetylglutamate from glutamate and acetyl-CoA, and of ornithine by transacetylation between acetylornithine and glutamate.
  Evidence for the pathway: by sequence model

Sub-pathway: N(2)-acetyl-L-ornithine from L-glutamate
Step 1 of 4: Arginine biosynthesis bifunctional protein ArgJ, mitochondrial, gene CLUG_03318, UniProt C4Y584, EC 2.3.1.35, 2.3.1.1
  N(2)-acetyl-L-ornithine + L-glutamate = N-acetyl-L-glutamate + L-ornithine [RHEA:15349]
  L-glutamate + acetyl-CoA = N-acetyl-L-glutamate + CoA + H(+) [RHEA:24292]
  Location: Mitochondrion matrix
  Function: Catalyzes two activities which are involved in the cyclic version of arginine biosynthesis: the synthesis of acetylglutamate from glutamate and acetyl-CoA, and of ornithine by transacetylation between acetylornithine and glutamate.
  Evidence for the pathway: by sequence model
